Pathway figure: TMEM16E affecting bone metabolism through intracellular Ca2+ signal transmission
Paper: Ano5 modulates calcium signaling during bone homeostasis in gnathodiaphyseal dysplasia. Xin Li, et al. NPJ Genom Med. 2022;7:48. PMC9388649, F7
Possible Homo sapiens genes, matched automatically to the figure's text: CTNNB1, PTH, NFATC1
Possible Mus musculus genes, matched automatically to the figure's text: Ctnnb1, Pth, Nfatc1, soc

Caption: Shown are mechanisms by which TMEM16E in the ER leads to cytosolic Ca2+ spiking for activation of the WNT/β-Catenin signaling pathway and RANKL-stimulated NFATc1, thereby triggering Ca2+signaling cascades that promote osteoblast and osteoclast differentiation and activation. Created with BioRender.com.
